Possible Homo sapiens genes, matched automatically to the figure's text: PSD2, ECT, NHS

Caption: Schematic diagram of the known PtdEtn biosynthetic pathways. PtdEtn can be synthesized by several routes. The major route is the CDP-Etn pathway (Kennedy Pathway). Dietary Etn is converted to PtdEtn, by the stepwise action of ethanolamine (Etn) kinase (encoded by the Drosophila eas locus), Etn cytidyltransferase (ECT) and Etn phosphotransferase (EPT). PtdEtn can also be produced by PtdSer decarboxylation and converted to PtdCho by sequential methylation. The known enzymes required for the various steps in the pathway are shown. Abbreviations: choline (Cho), phosphoethanolamine (P-Etn), phosphatidylinositol (PtdIns), phosphatidylethanolamine (PtdEtn), phosphatidylcholine (PtdCho), phosphocholine (P-Cho), phosphatidylserine (PtdSer).
Paper: Structural Mass Spectrometry Analysis of Lipid Changes in a Drosophila Epilepsy Model Brain. Michal Kliman, et al. Mol Biosyst. ;6(6):10.1039/b927494d. PMC3848785, F3
Pathway figure: Schematic diagram of the known PtdEtn biosynthetic pathways
